RBM24 (RNA binding motif protein 24)
Signalling relations curated in SPIKE. Organism: Homo sapiens.

Interacts with: RBPMS (IP) [PMID 16713569]; RBFOX1 (Y2H) [PMID 16713569]; QKI (IP) [PMID 16713569]; CELF1 (IP) [PMID 16713569]